EC 1.14.12.23: nitroarene dioxygenase

Class: Oxidoreductases (EC 1.-.-.-) > Acting on paired donors, with incorporation or reduction of molecular oxygen. The oxygen incorporated need not be derived from O2 (EC 1.14.-.-) > With NADH or NADPH as one donor, and incorporation of two atoms of oxygen into one donor (EC 1.14.12.-)
Reaction catalysed:
- nitrobenzene + NADH + O2 = catechol + nitrite + NAD(+)
Rhea reactions: nitrobenzene + NADH + O2 = catechol + nitrite + NAD(+) (RHEA:46508); 2,6-dinitrotoluene + NADH + O2 = 3-methyl-4-nitrocatechol + nitrite + NAD(+) (RHEA:57764); 2-nitrotoluene + NADH + O2 = 3-methylcatechol + nitrite + NAD(+) (RHEA:57768); 3-nitrotoluene + NADH + O2 = 4-methylcatechol + nitrite + NAD(+) (RHEA:57772); 2-chloro-6-nitrotoluene + NADH + O2 = 4-chloro-3-methylcatechol + nitrite + NAD(+) (RHEA:57776); 2-chloro-4-nitrotoluene + NADH + O2 = 3-chloro-4-methylcatechol + nitrite + NAD(+) (RHEA:57780); 1,4-dinitrobenzene + NADH + O2 = 4-nitrocatechol + nitrite + NAD(+) + H(+) (RHEA:57784); 1,3-dinitrobenzene + NADH + O2 = 4-nitrocatechol + nitrite + NAD(+) + H(+) (RHEA:57788); 3,4-dinitrotoluene + NADH + O2 = 4-methyl-6-nitrocatechol + nitrite + NAD(+) (RHEA:57792); 4-nitrotoluene + NADH + O2 = 4-methylcatechol + nitrite + NAD(+) (RHEA:57796); 2,3-dinitrotoluene + NADH + O2 = 4-methyl-3-nitrocatechol + nitrite + NAD(+) + H(+) (RHEA:57800); 1-chloro-3-nitrobenzene + NADH + O2 = 4-chlorocatechol + nitrite + NAD(+) (RHEA:57804)
Comments:
- This enzyme is a member of the naphthalene family of bacterial Rieske non-heme iron dioxygenases.
- It comprises a multicomponent system, containing a Rieske [2Fe-2S] ferredoxin, an NADH-dependent flavoprotein reductase (EC 1.18.1.3), and an alpha3beta3 oxygenase.
- The enzyme forms of a cis-dihydroxylated product that spontaneously rearranges to form a catechol with accompanying release of nitrite.
- It can typically act on many different nitroaromatic compounds, including chlorinated species.
- Enzymes found in different strains may have different substrate preferences.
